DTMP biosynthesis via salvage pathway in Burkholderia pseudomallei (strain K96243)

Class: Pyrimidine metabolism

Sub-pathway: dTMP from thymine
Step 1 of 2: Thymidine phosphorylase, gene deoA (BPSS1960), UniProt Q63IV6, EC 2.4.2.4
  thymidine + phosphate = 2-deoxy-alpha-D-ribose 1-phosphate + thymine [RHEA:16037]
  Function: The enzymes which catalyze the reversible phosphorolysis of pyrimidine nucleosides are involved in the degradation of these compounds and in their utilization as carbon and energy sources, or in the rescue of pyrimidine bases for nucleotide synthesis.
  Evidence for the pathway: by sequence model
